RTI 121
Rattus norvegicus, Comparative Toxicogenomics Database, MeSH C079213

RTI 121 binds to protein:
- Slc6a3 (PMID 16451217)
